Mechanistic map of metabolic bone disease: The pathogenesis of MBD primarily involves four key pathological dimensions: abnormal bone resorption, abnormal bone formation, abnormal mineral deposition, and metabolic factors
Advances in omics technologies for traditional Chinese medicine in the prevention and treatment of metabolic bone diseases. Wenjun Cai, et al. Front Pharmacol. 2025;16(NA). PMC12021879, F1

Mechanistic map of metabolic bone disease: The pathogenesis of MBD primarily involves four key pathological dimensions: abnormal bone resorption, abnormal bone formation, abnormal mineral deposition, and metabolic factors. ① the core regulatory pathways for abnormal bone resorption are the RANKL/RANK/OPG system, NF-κB and Ca2+-NFATc1 signaling pathway. PTH and vitamin D hormones also significantly influence bone resorption. ② Abnormal bone formation mainly involves osteoblast dysfunction. The Wnt/β-catenin and BMP/Smad signaling pathway play key roles in osteoblast differentiation and function. Other signaling pathways such as Hedgehog, Notch, and FGF also participate in the regulation of osteoblasts. ③ Abnormal mineral deposition is primarily manifested as disorders in calcium and phosphorus metabolism. Vitamin D deficiency and parathyroid dysfunction can lead to imbalances in calcium and phosphorus metabolism. Additionally, FGF23 plays a crucial role in the regulation of mineral metabolism. ④ The impact of metabolic factors mainly involves the effects of abnormalities in sugar, fat, and protein metabolism on bone metabolism

Candidate Homo sapiens genes, from OCR of the figure and alias matching: PTH, NFATC1, FGF23, SMAD5, SMAD1, LRP5, LRP6
